PKD1 (polycystic kidney disease 1 (autosomal dominant))
Signalling relations curated in SPIKE. Organism: Homo sapiens.

- Upstream: SP1 activates (+) PKD1 by transcription regulation [Jeon 2007, PMID 17890878]
- Interacts with: ATF7IP (Y2H) [PMID 15231748]; FYN [PMID 17474147]; ABL1 [PMID 17474147]